A drug

Properties
- Formula: C23H26Cl2O6
- Exact mass: 468.1106
- Mol weight: 469.35

Efficacy
- Antihyperlipidemic

Class
- Hypolipidemic agent
- DG01946  Hypolipidemic agent
- DG01733  PPAR alpha agonist
- DG01547  Fibrate

Name of this drug: Simfibrate (JAN/INN)
KEGG drug D01212
Also called: Cholesolvin (TN)

Classification
- Anatomical Therapeutic Chemical (ATC) classification > C CARDIOVASCULAR SYSTEM > C10 LIPID MODIFYING AGENTS > C10A LIPID MODIFYING AGENTS, PLAIN > C10AB Fibrates > C10AB06 Simfibrate
- Drug groups > Hypolipidemic agent > DG01946  Hypolipidemic agent > DG01733  PPAR alpha agonist > DG01547  Fibrate

Comment
- Clofibrate derivative
- ATC code: C10AB06

Cross-references
- CAS: 14929-11-4
- PubChem: 7848275
- LigandBox: D01212
- NIKKAJI: J3.444D
